Organism: Homo sapiens
Category: Metabolite Pathway / Metabolic

Summary
Metabolites of Ozanimod are predicted with biotransformer.

Proteins
Cytochrome P450 3A4 (CYP3A4, P08684); Cytochrome P450 2C9 (CYP2C9, P11712)

Compounds and other labels in the diagram
Liver

References
PMID 35536252, PMID 11181494, PMID 3460094, PMID 3267210, PMID 2827463, PMID 3697070, PMID 14702039

Pathway: Ozanimod Predicted Metabolism Pathway (SMP0174811)